An enzyme

[Reaction]
* palmitoyl-CoA + dolichol = CoA + dolichyl palmitate

[Reactions in KEGG]
* Palmitoyl-CoA + Dolichol <=> CoA + Dolichyl palmitate (R02138)

[Substrates]
* palmitoyl-CoA; dolichol

[Products]
* CoA; dolichyl palmitate

The enzyme described above: dolichol O-acyltransferase
EC 2.3.1.123
Class: Transferases > Acyltransferases > Transferring groups other than aminoacyl groups
Systematic name: palmitoyl-CoA:dolichol O-palmitoyltransferase
Also called: acyl-CoA:dolichol acyltransferase

[Comment]
* Other acyl-CoAs can also act, but more slowly. alpha-Saturated dolichols are acylated more rapidly than the alpha-unsaturated analogues.

[History]
* EC 2.3.1.123 created 1990

[References]
* Tollbom O et al. Esterification of dolichol in rat liver. J Biol Chem 263:1347-52 (1988) PMID:3121628
